CDH18 (cadherin 18, type 2)
Signalling relations curated in SPIKE. Organism: Homo sapiens.

- Interacts with: CDH6 (IP) [PMID 16189514]